PPP1R9B
Type: protein
Organism: Homo sapiens
Identifier: Q96SB3
Protein name: Neurabin-2

Curated causal relations that act on it:
1. CDK5 (Cyclin-dependent kinase 5) down-regulates the quantity of PPP1R9B by phosphorylation at Ser17 (GGPLRSAsPHRSAYE).
  Evidence (PMID 29786422; Homo sapiens): CDK5 decreased the expression of both spinophilin (30%) and neurabin (64%). This suggests that CDK5 phosphorylation of spinophilin at Ser17 is not responsible for the CDK5 dependent increase in the spinophilin and PP1 association.
2. PRKACA (cAMP-dependent protein kinase catalytic subunit alpha) down-regulates the activity of PPP1R9B by phosphorylation at Ser94 (SERGVRLsLPRASSL).
  Evidence (PMID 12417592; Homo sapiens, HEK-293 cell): Spinophilin is phosphorylated in vitro by protein kinase A (PKA). two major sites of phosphorylation, Ser-94 and Ser-177, that are located within the actin-binding domain of spinophilin. Phosphorylation of spinophilin by PKA modulated the association between spinophilin and the actin cytoskeleton. phosphorylation of spinophilin reduced the stoichiometry of the spinophilin-actin interaction. In contrast, the ability of spinophilin to bind to PP1 remained unchanged.
3. MAPK1 (Mitogen-activated protein kinase 1) acts, with unknown effect, on PPP1R9B by phosphorylation at Ser15 (GPGGPLRsASPHRSA).
  Evidence (PMID 15728359; Homo sapiens): We have identified three sites phosphorylated by ERK2 (Ser-15 and Ser-205) and cyclin-dependent PK 5 (Cdk5) (Ser-17), within the actin-binding domain of spinophilin.